MNXR175324: aryl-sulfate sulfohydrolase

Reaction: Aryl-Alcohol + sulfate = Aryl-Sulfate + H2O
Not balanced or not checked.
Compounds:
- Aryl-Alcohol (MNXM491612; seedM:cpd22398), HO*, charge 0, SMILES [*]O[H]
- sulfate (MNXM58; chebi:16189), O4S, charge -2, SMILES O=S(=O)([O-])[O-]
- Aryl-Sulfate (MNXM491614; seedM:cpd22402), O4S*, charge -1, SMILES [*]OS(=O)(=O)[O-]
- H2O (WATER; mnx:WATER), H2O, charge 0, SMILES [H]O[H]
EC numbers: 3.1.6.1 (arylsulfatase (type I))

The same reaction in each source database:
- ModelSEED rxn19203 (aryl-sulfate sulfohydrolase; 4-methylumbelliferyl sulfatase; ARYLSULFAT-RXN.c; Aryl-sulphate sulphohydrolase; Arylsulfatase; Sulfatase; arylsulfohydrolase; estrogen sulfatase; nitrocatechol sulfatase; p-nitrophenyl sulfatase; phenolsulfatase; phenylsulfatase): H2O + Aryl-Sulfate = Sulfate + H+ + Aryl-Alcohol
- ModelSEED rxn27718 (Arylsulfatase; 4-methylumbelliferyl sulfatase; ARYLSULFAT-RXN.p; Aryl-sulphate sulphohydrolase; Sulfatase; aryl-sulfate sulfohydrolase; arylsulfohydrolase; estrogen sulfatase; nitrocatechol sulfatase; p-nitrophenyl sulfatase; phenolsulfatase; phenylsulfatase): H2O + Aryl-Sulfate = Sulfate + H+ + Aryl-Alcohol
